MNXR160607: Poly 3 hydroxyalkanoate polymerase

Reaction: C101 Medium chain length aliphatic Polyhydroxyalkanote (MNXM1092036) + CoA (MNXM727276) = Pre existent Polyhydroxyalkanoate granule (MNXM1092425) + 3 Hydroxy 4Z decenoyl CoA (MNXM1092429)
Not balanced or not checked.
Compounds:
- C101 Medium chain length aliphatic Polyhydroxyalkanote (MNXM1092036; biggM:C101PAH)
- CoA (MNXM727276; chebi:57287), C21H32N7O16P3S, charge -4, SMILES CC(C)(COP(=O)([O-])OP(=O)([O-])OC[C@H]1O[C@@H](N2C=NC3=C2N=CN=C3N)[C@H](O)[C@@H]1OP(=O)([O-])[O-])[C@@H](O)C(=O)NCCC(=O)NCCS
- Pre existent Polyhydroxyalkanoate granule (MNXM1092425; biggM:PHAg)
- 3 Hydroxy 4Z decenoyl CoA (MNXM1092429; biggM:R3hdec4coa)

The same reaction in each source database:
- BiGG PHAP2C101 (Poly 3 hydroxyalkanoate polymerase): Coenzyme A + C101 Medium chain length aliphatic Polyhydroxyalkanote = Pre existent Polyhydroxyalkanoate granule + 3 Hydroxy 4Z decenoyl CoA
